Causal activity model. Organism: Danio rerio.

1. activity of ezra [PMID 38563525]
   is causally upstream of or within lens epithelial cell proliferation [PMID 38563525]

2. activity of ezrb [PMID 38563525]
   is causally upstream of or within lens epithelial cell proliferation [PMID 38563525]

3. activity of ezra [PMID 38563525]
   is causally upstream of or within lens fiber cell differentiation [PMID 38563525]

4. activity of ezrb [PMID 38563525]
   is causally upstream of or within lens fiber cell differentiation [PMID 38563525]

Gene products: ezra, ezrb

Model: Lens epithelial cell proliferation enabled by ezra and ezrb Drer